MNXR106188: Resistance-Nodulation-Cell Division (RND)

Reaction: hydrogencarbonate (MNXM1094693) [side 1] + 2,4-dinitrophenyl-S-glutathione (MNXM1101886) [side 1] + prostaglandin F1alpha (MNXM1104805) [side 2] = hydrogencarbonate (MNXM1094693) [side 2] + 2,4-dinitrophenyl-S-glutathione (MNXM1101886) [side 2] + prostaglandin F1alpha (MNXM1104805) [side 1]
Mass and charge balanced. Transport between compartments.
EC numbers: 2.A.60.1.5

The same reaction in each source database:
- BiGG r2291 (Resistance-Nodulation-Cell Division (RND)): Bicarbonate [extracellular] + S-glutathionyl-2-4-dinitrobenzene [extracellular] + Prostaglandin-f1alpha [cytosol] = Bicarbonate [cytosol] + S-glutathionyl-2-4-dinitrobenzene [cytosol] + Prostaglandin-f1alpha [extracellular]
- VMH r2291: Bicarbonate [cytosol] + 1-(S-Glutathionyl)-2,4-Dinitrobenzene [cytosol] + prostaglandin-f1alpha [extracellular] => Bicarbonate [extracellular] + 1-(S-Glutathionyl)-2,4-Dinitrobenzene [extracellular] + prostaglandin-f1alpha [cytosol]
